Technetium Tc99m trofolastat chloride (USAN/INN)
KEGG drug D10683

[Properties]
* Formula: C37H50N10O20. Tc. (CO)3. Cl
* Exact mass: 1172.1801
* Mol weight: 1172.33

[Efficacy]
* Diagnostic

[Targets]
* FOLH1 (PSMA)

[Classification]
* Anatomical Therapeutic Chemical (ATC) classification > V VARIOUS > V09 DIAGNOSTIC RADIOPHARMACEUTICALS > V09I TUMOUR DETECTION > V09IA Technetium (99mTc) compounds > V09IA10 Technetium (99mTc) trofolastat chloride
* Target-based classification of drugs > Enzymes > Hydrolases (EC3) > Metallocarboxypeptidases > FOLH1 (PSMA)

[Comment]
* ATC code: V09IA10

[Cross-references]
* CAS: 1333117-95-5
* PubChem: 254741644
